1,3-dicyclohexylurea
Rattus norvegicus, Comparative Toxicogenomics Database, MeSH C000948

1,3-dicyclohexylurea results in increased activity of protein:
- Ahr (PMID 18795164)
